# Dimethylarginine dimethylaminohydrolases
Class: enzyme

Members:
1. NG,NG-Dimethylarginine dimethylaminohydrolase 1: DDAH1 (dimethylarginine dimethylaminohydrolase 1)
2. NG,NG-Dimethylarginine dimethylaminohydrolase 2: DDAH2 (DDAH family member 2, ADMA-independent)